Compound: 11beta,12beta-Epoxypregn-4-ene-3,20-dione
KEGG compound C15187
Also called: 11beta,12beta-Epoxyprogesterone

## Properties
  Formula: C21H28O3
  Exact mass: 328.2038
  Mol weight: 328.4452

## Cross-references
  PubChem: 17396184
  ChEBI: 79704
  NIKKAJI: J2.790.331B
